Organism: Homo sapiens
EC: 1.7.-.-, 1.11.1.-
General function: Involved in iron ion binding
Specific function: Serves as a reserve supply of oxygen and facilitates the movement of oxygen within muscles
Domains: Globin (PF00042)

## Associated metabolites
Heme; Oxygen; Imidazole (PMID 17139284, 17016423, 10592235)

## Gene Ontology
Function: oxygen binding; heme binding; cation binding; ion binding; iron ion binding; metal ion binding; binding; transition metal ion binding
Process: oxygen transport; gas transport; establishment of localization; transport

## References
PMID 15489334, PMID 10591208, PMID 7895732, PMID 15461802, PMID 6571704, PMID 2989088, PMID 5285572, PMID 11452891, PMID 4627044, PMID 5805522, PMID 5555219, PMID 5555226, PMID 5540041, PMID 2342104

Protein: Myoglobin (gene MB, UniProt P02144, HMDBP02370, locus 22q13.1)